MNXR116381: reaction in the MetaNetX namespace

Reaction: trans-11-hydroxyjasmonate (MNXM169265) + NADP(+) (MNXM5) + H2O (WATER) = H(+) (MNXM1) + jasmonate (MNXM733252) + O2 (MNXM735438) + NADPH (MNXM738702)
Mass and charge balanced.
EC numbers: 1.14.13

The same reaction in each source database:
- MetaCyc RXN-10452: (-)-jasmonate + dioxygen + NADPH + H+ => trans-11-hydroxyjasmonate + NADP+ + H2O
- ModelSEED rxn41687: NADPH + O2 + H+ + Jasmonate = H2O + NADP + trans-11-hydroxyjasmonate
